Reaction class: C1c-C1y:S2a+*-*+O2x:C1c+C2b-C1y+C2b; O1a-O2x:*-C1y:C1c-C1y
KEGG reaction class RC00841 (atom-type changes at the reaction centre, the different atoms and the matched atoms)

Substrate-product pairs:
Leukotriene A4 / Leukotriene C4

Reactions:
Leukotriene A4 + Glutathione <=> Leukotriene C4 (R03059)

Pathways:
Arachidonic acid metabolism (rn00590)
Metabolic pathways (rn01100)

Orthologs:
leukotriene-C4 synthase [EC:4.4.1.20] (K00807)
